alpha-Linolenic Acid
Sus scrofa, Comparative Toxicogenomics Database, MeSH D017962

Interactions in context:
- alpha-Linolenic Acid inhibits the reaction [[Polychlorinated Biphenyls results in increased activity of PTGS2 protein] which results in increased chemical synthesis of Dinoprostone] (PMID 18155686)
- alpha-Linolenic Acid inhibits the reaction [Polychlorinated Biphenyls results in increased expression of PTGS2 mRNA] (PMID 18155686)
- alpha-Linolenic Acid inhibits the reaction [Polychlorinated Biphenyls results in increased expression of PTGS2 protein] (PMID 18155686)
- alpha-Linolenic Acid inhibits the reaction [Polychlorinated Biphenyls results in increased expression of VCAM1 mRNA] (PMID 18155686)
- alpha-Linolenic Acid inhibits the reaction [Polychlorinated Biphenyls results in increased expression of VCAM1 protein] (PMID 18155686)

Effects on cell and tissue processes:
- [Dietary Fats affects long-chain fatty acid metabolic process] which results in increased abundance of alpha-Linolenic Acid, in Ileum (PMID 31360149)
- [Dietary Fats affects long-chain fatty acid metabolic process] which results in increased abundance of alpha-Linolenic Acid, in Cecum (PMID 31360149)
- [Sodium Glutamate affects long-chain fatty acid metabolic process] which results in decreased abundance of alpha-Linolenic Acid, in Ileum (PMID 31360149)
- [Sodium Glutamate affects long-chain fatty acid metabolic process] which results in increased abundance of alpha-Linolenic Acid, in Colon (PMID 31360149)
- [Bungarotoxins affects metabolic process] which results in increased abundance of alpha-Linolenic Acid, in Serum (PMID 34343594)
